NAB3 (SGD:S000006111)
GO-CAM causal activity model. Organism: Saccharomyces cerevisiae S288C.

Annotated activities:
- NAB3 has RNA binding [PMID 31960028]
- NAB3 has mRNA binding [PMID 23222640]
- NAB3 acts in antisense RNA transcript catabolic process (input NNR2) [PMID 27190003]
- NAB3 acts in tRNA 3'-end processing [PMID 21460797]
- NAB3 acts in mRNA 3'-end processing [PMID 11565036]
- NAB3 acts in nuclear mRNA surveillance [PMID 21113025]
- NAB3 acts in sno(s)RNA 3'-end processing [PMID 11565036]
- NAB3 acts in antisense RNA transcript catabolic process [PMID 22028667]
- NAB3 acts in termination of RNA polymerase II transcription, exosome-dependent [PMID 16427013]
- NAB3 acts in snRNA 3'-end processing [PMID 11565036]
- NAB3 acts in CUT catabolic process [PMID 16973436]
- NAB3 has transcription regulatory region RNA binding [PMID 21084293]
Other statements:
- NAB3 (located in cytoplasm) [PMID 23222640]
- NAB3 (located in nucleus) [PMID 7962083]
- NAB3 (part of Nrd1 complex) [PMID 10655211]